Azinphosmethyl
Carassius auratus, Comparative Toxicogenomics Database, MeSH D001387

Azinphosmethyl results in decreased activity of protein:
- ACHE (PMID 15041264)
